*Other in Trypanosoma cruzi Dm28c
Subsystem of iIS312, a genome-scale metabolic model of Trypanosoma cruzi Dm28c. It holds 10 reactions and 5 genes.

1. Nh4 Dissociation (NH4DISg)
   Ammonium <-> H+ + Ammonia  (peroxisome/glyoxysome)

2. Ammomnium proton dissociation (NH3c)
   H+ + Ammonia <-> Ammonium  (cytosol)
   MetaNetX MNXR101948

3. Tryparedoxin peroxidase (TRYPg)
   Hydrogen peroxide + Reduced trypanothione <-> 2 H2O + Oxidized trypanothione  (peroxisome/glyoxysome)
   Genes: TCDM_10705

4. Tryparedoxin peroxidase (TRYPm)
   Hydrogen peroxide + Reduced trypanothione <-> 2 H2O + Oxidized trypanothione  (mitochondria)
   Genes: TCDM_10705

5. HCO3 equilibration reaction (HCO3Em), EC 4.2.1.1
   CO2 + H2O <-> H+ + Bicarbonate  (mitochondria)
   Genes: TCDM_04595
   Rhea 10749, 10748; KEGG R10092, R00132; MetaNetX MNXR100482

6. Glutathionylspermidine synthetase (GSPMDS), EC 6.3.1.8, 6.3.1.9
   ATP C10H12N5O13P3 + Reduced glutathione + Spermidine <-> ADP C10H12N5O10P2 + Glutathionylspermidine + H+ + Phosphate  (cytosol)
   Genes: TCDM_08300
   Rhea 21272, 21273; KEGG R01917; MetaNetX MNXR100438

7. Trypanothione synthetase (TRYS)
   ATP C10H12N5O13P3 + Reduced glutathione + Glutathionylspermidine <-> ADP C10H12N5O10P2 + Phosphate + Reduced trypanothione  (cytosol)
   Genes: TCDM_02914 or TCDM_08339

8. Tryparedoxin peroxidase (TRYP)
   Hydrogen peroxide + Reduced trypanothione <-> 2 H2O + Oxidized trypanothione  (cytosol)
   Genes: TCDM_10705

9. Acyldihydroxyacetonephosphate reductase (L. major) (ADHAPRg_LM)
   0.01 Glycerone phosphate L major + H+ + NADPH -> 0.01 1 Acyl sn glycerol 3 phosphate L major + NADP+  (peroxisome/glyoxysome)

10. Mannan synthesis (MannanSys)
   GDP D mannose -> GDP + H+ + Mannan  (cytosol)

Genes: TCDM_10705, TCDM_04595, TCDM_02914, TCDM_08339, TCDM_08300